A compound

## Properties
  Sequence: Ala Asp Leu Pro Phe Glu Phe
  Type: Peptide
  Organism: Bacillus thuringiensis [BTG:BTB_c55510]

## Pathways
  Quorum sensing (map02024)

Name of this compound: PapR peptide
KEGG compound C21239

## Cross-references
  PubChem: 316933520
